MNXR158789: Steryl-Ester Acylhydrolase

Reaction: H(+) + docosanoate + cholesterol = cholesteryl behenate + H2O
Mass and charge balanced.
Compounds:
- H(+) (MNXM1; mnx:PROTON), H, charge 1, SMILES [H+]
- docosanoate (MNXM7102; chebi:23858), C22H43O2, charge -1, SMILES CCCCCCCCCCCCCCCCCCCCCC(=O)[O-]
- cholesterol (MNXM726122; chebi:16113), C27H46O, charge 0, SMILES CC(C)CCC[C@@H](C)[C@H]1CC[C@H]2[C@@H]3CC=C4C[C@@H](O)CC[C@]4(C)[C@H]3CC[C@]12C
- cholesteryl behenate (MNXM45918; chebi:84352), C49H88O2, charge 0, SMILES CCCCCCCCCCCCCCCCCCCCCC(=O)O[C@H]1CC[C@@]2(C)C(=CC[C@H]3[C@@H]4CC[C@H]([C@H](C)CCCC(C)C)[C@@]4(C)CC[C@@H]32)C1
- H2O (WATER; mnx:WATER), H2O, charge 0, SMILES [H]O[H]

The same reaction in each source database:
- BiGG HMR_3712 (Steryl-Ester Acylhydrolase): H+ + Chsterol c + Behenate, Docosanoate = H2O H2O + Cholest-5-En-3Beta-Yl Docosanoate
- VMH HMR_3566: Water + Cholest-5-En-3Beta-Yl Docosanoate => h + cholesterol + Behenic acid
- VMH HMR_3712: Water + Cholest-5-En-3Beta-Yl Docosanoate => h + cholesterol + Behenic acid
